Ortholog: beta-xylosidase
KEGG ortholog K17641
Symbol: bxlA

Functional classification
  KEGG Orthology (KO) > Not Included in Pathway or Brite > Unclassified: metabolism > Carbohydrate metabolism

References
  Tsujibo H et al. Molecular characterization of a high-affinity xylobiose transporter of Streptomyces thermoviolaceus OPC-520 and its transcriptional regulation. J Bacteriol 186:1029-37 (2004) PMID:14761997
